Netilmicin Predicted Metabolism Pathway (PW176346)

Organism: Homo sapiens
Category: Metabolic

Summary:
Metabolites of sildenafil are predicted with biotransformer.

Proteins:
Cytochrome P450 3A4 (CYP3A4, P08684)

Compounds and other labels in the diagram:
Liver; Netilmicin

References:
PMID 35536252